triostin A (cpd31630) in ModelSEED biochemistry

formula C50H62N12O12S2, charge 0, mass 1087.233; SMILES CC(C)[C@H]1C(=O)OC[C@@H](NC(=O)c2cnc3ccccc3n2)C(=O)N[C@@H](C)C(=O)N(C)[C@@H]2CSSC[C@H](C(=O)N1C)N(C)C(=O)[C@H](C)NC(=O)[C@H](NC(=O)c1cnc3ccccc3n1)COC(=O)[C@H](C(C)C)N(C)C2=O; InChIKey GULVULFEAVZHHC-SZZROTLHSA-N

MetaCyc CPD-18541

Formed in:
- O2 + triostin A dithiol <=> H2O2 + triostin A (rxn46164)
Consumed in:
- S-Adenosyl-L-methionine + triostin A <=> S-Adenosyl-homocysteine + H+ + actinoleukin (rxn46735)